EC 1.6.5.3, NADH:ubiquinone reductase (H+-translocating) (SABIO-RK enzyme)
Other names: NADH:ubiquinone oxidoreductase; ubiquinone reductase; type 1 dehydrogenase; complex 1 dehydrogenase; coenzyme Q reductase; complex I (electron transport chain); complex I (mitochondrial electron transport); complex I (NADH:Q1 oxidoreductase); dihydronicotinamide adenine dinucleotide-coenzyme Q reductase; DPNH-coenzyme Q reductase; DPNH-ubiquinone reductase; mitochondrial electron transport complex 1; mitochondrial electron transport complex I; NADH coenzyme Q1 reductase; NADH-coenzyme Q oxidoreductase; NADH-coenzyme Q reductase; NADH-CoQ oxidoreductase; NADH-CoQ reductase; NADH-ubiquinone reductase; NADH-ubiquinone oxidoreductase; NADH-ubiquinone-1 reductase; reduced nicotinamide adenine dinucleotide-coenzyme Q reductase; NADH:ubiquinone oxidoreductase complex; NADH-Q6 oxidoreductase; electron transfer complex I; NADH2 dehydrogenase (ubiquinone)
Class: Oxidoreductases > Acting on NADH or NADPH > With a quinone or similar compound as acceptor

Reactions measured:
- NAD+ + Ubiquinol <-> NADH + H+ + Ubiquinone
- Ubiquinol <-> 2 H+ + Ubiquinone